# Liquiritigenin + NADPH + H+ + Oxygen <=> 6,7,4'-Trihydroxyflavanone + NADP+ + H2O
KEGG reaction R07711

[Equation]
Liquiritigenin + NADPH + H+ + Oxygen <=> 6,7,4'-Trihydroxyflavanone + NADP+ + H2O

[Compounds]
- H2O (C00001, H2O)
- NADPH (C00005, C21H30N7O17P3)
- NADP+ (C00006, C21H29N7O17P3)
- Oxygen (C00007, O2)
- H+ (C00080, H)
- Liquiritigenin (C09762, C15H12O4)
- 6,7,4'-Trihydroxyflavanone (C16232, C15H12O5)

[Substrate-product pairs]
- NADPH / NADP+ (RC00001)
- Liquiritigenin / 6,7,4'-Trihydroxyflavanone (RC00046)

[Pathways]
- Isoflavonoid biosynthesis (map00943)
- Biosynthesis of secondary metabolites (map01110)

[Enzymes]
- (EC 1.14.13.-)

[Orthologs]
- flavonoid 6-hydroxylase (CYP71D9, F6H, K13267)

[Comment]
- flavonoid 6-hydroxylase
